Reaction catalysed:
- 3,3',5'-triiodo-L-thyronine + iodide + A + H(+) = L-thyroxine + AH2
Rhea reactions: 3,3',5'-triiodo-L-thyronine + iodide + A + H(+) = L-thyroxine + AH2 (RHEA:18897)

Swiss-Prot proteins (20 in 14 organisms):
- Aquarana catesbeiana (American bullfrog) (Rana catesbeiana): dio3 (P49898)
- Bos taurus (Bovine): DIO3 (Q5I3B1)
- Canis lupus familiaris (Dog) (Canis familiaris): DIO1 (P49894)
- Felis catus (Cat) (Felis silvestris catus): DIO1 (Q6V915)
- Gallus gallus (Chicken): DIO1 (O42411), DIO3 (O42412)
- Homo sapiens (Human): DIO1 (P49895), DIO3 (P55073)
- Mus musculus (Mouse): Dio1 (Q61153), Dio3 (Q91ZI8)
- Oryctolagus cuniculus (Rabbit): DIO1 (A4GT88)
- Ovis aries (Sheep): DIO3 (Q6DN07)
- Rattus norvegicus (Rat): Dio1 (P24389), Dio3 (P49897)
- Sparus aurata (Gilthead sea bream): dio3 (A7YD35)
- Suncus murinus (Asian house shrew) (Musk shrew): DIO1 (Q95N00)
- Sus scrofa (Pig): DIO1 (Q6QN13), DIO3 (Q6QN11)
- Xenopus laevis (African clawed frog): dio1 (Q2QEI3), dio3 (P49899)

This is EC 1.21.99.3, thyroxine 5-deiodinase.
Other names: diiodothyronine 5'-deiodinase; iodothyronine 5-deiodinase; iodothyronine inner ring monodeiodinase; type III iodothyronine deiodinase
Class: Oxidoreductases (EC 1.-.-.-) > Catalyzing the reaction X-H + Y-H = 'X-Y' (EC 1.21.-.-) > With other acceptors (EC 1.21.99.-)
Comments:
- The enzyme activity has only been demonstrated in the direction of 5-deiodination.
- This removal of the 5-iodine, i.e. from the inner ring, largely inactivates the hormone thyroxine.
- Formerly EC 1.97.1.11.
